Organism: Nitrosomonas europaea (strain ATCC 19718 / CIP 103999 / KCTC 2705 / NBRC 14298)

Sub-pathway: (R)-lactate from methylglyoxal
Step 2 of 2: Hydroxyacylglutathione hydrolase, gene gloB (NE0138), UniProt Q82XW0, EC 3.1.2.6
  an S-(2-hydroxyacyl)glutathione + H2O = a 2-hydroxy carboxylate + glutathione + H(+) [RHEA:21864]
  Cofactors: Zn(2+)
  Function: Thiolesterase that catalyzes the hydrolysis of S-D-lactoyl-glutathione to form glutathione and D-lactic acid.
  Evidence for the pathway: by sequence model

Pathway: methylglyoxal degradation (secondary metabolite metabolism) in Nitrosomonas europaea (strain ATCC 19718 / CIP 103999 / KCTC 2705 / NBRC 14298).
